Curated chemical-gene interactions, Comparative Toxicogenomics Database
Organism: Coturnix

The compound affects the expression of mRNA:
- CYP26A1, CYP26B1, CYP26C1 (PMID 16054125)

Compound: 4-hydroxyretinoic acid (MeSH C019429)
